# SH3RF1
Type: protein
Organism: Homo sapiens
Identifier: Q7Z6J0
Protein name: E3 ubiquitin-protein ligase SH3RF1

Targets:
- SH3RF1 up-regulates MAP2K4 by binding. PMID 12514131
- SH3RF1 up-regulates MAP2K7 by binding. PMID 12514131
- SH3RF1 up-regulates MAP3K10 by binding. PMID 12514131
- SH3RF1 up-regulates MAP3K11 by binding. PMID 12514131
- SH3RF1 up-regulates MAP3K12 by binding. PMID 11416147, PMID 12514131
- SH3RF1 up-regulates MAPK8 by binding. PMID 9482736
- SH3RF1 up-regulates MAPK8IP1 by binding. PMID 16571722
- SH3RF1 up-regulates RAC2 by binding. PMID 9482736
- SH3RF1 up-regulates the activity of HERPUD1 by ubiquitination. PMID 20976103
- SH3RF1 down-regulates the quantity of HGS by ubiquitination. PMID 16084064